Reaction: Glutathione episulfonium ion <=> S-[2-(N7-Guanyl)ethyl]-N-acetyl-L-cysteine
KEGG reaction R07119

## Equation
Glutathione episulfonium ion <=> S-[2-(N7-Guanyl)ethyl]-N-acetyl-L-cysteine

## Compounds
* Glutathione episulfonium ion (C14874, C12H20N3O6S)
* S-[2-(N7-Guanyl)ethyl]-N-acetyl-L-cysteine (C14877, C12H16N6O4S)

## Substrate-product pairs
* Glutathione episulfonium ion / S-[2-(N7-Guanyl)ethyl]-N-acetyl-L-cysteine (RC02945)

## Pathways
* Metabolism of xenobiotics by cytochrome P450 (map00980)

## Comment
* unclear reaction
